Carbendazim: biotransformation pathway (enviPath, EAWAG-SEDIMENT)

The degradation of carbendazim was studies in two different water/sediment systems. In the sediment layer carbendazim degrades to 2-aminobenzimidazole (2-AB). The metabolite 2-AB was detected at a maximum of 6.3 % AR in the sediment layer after 76 days of incubation and exceeded 5 % in two consecutive time points. No other metabolite was observed at > 5 % AR. Aqueous hydrolysis and photolysis are not a relevant degraddation mechanism for carbendazim under practical agricultural conditions. As the DAR does not provide a pathway scheme for biodegradation in the water-sediment system, the pathway scheme from the soil study was used to construct the pathway. The following reactions were added by the enviPath data curation team: r0000613, r0000105.

Transformation steps:
1. COC(=O)NC1=N[14C]2=[14C]([14C]=[14C][14C]=[14C]2)[N]1 => C1=CC2=C(C=C1)N(C=N2)N
2. C1=CC2=C(C=C1)N(C=N2)N => Carbon Dioxide (C(=O)=O)